ASM4 (SGD:S000002246)
Organism: Saccharomyces cerevisiae S288C
Type: Gene Ontology causal activity model

Annotated activities:
- ASM4 acts in mRNA export from nucleus in response to heat stress [PMID 18258809]
- ASM4 acts in nuclear pore organization [PMID 19414609]
- ASM4 has phospholipid binding [PMID 17897934]
- ASM4 has single-stranded DNA binding [PMID 17897934]
- ASM4 has structural constituent of nuclear pore [PMID 17418788]
Other statements:
- ASM4 (part of nuclear pore central transport channel) [PMID 18046406]
- ASM4 (part of nuclear pore) [PMID 10684247]